# 3alpha,7alpha-dihydroxy-5beta-cholestanate:CoA ligase (AMP-forming)
KEGG reaction R04507

## Equation
ATP + 3alpha,7alpha-Dihydroxy-5beta-cholestanate + CoA <=> AMP + Diphosphate + 3alpha,7alpha-Dihydroxy-5beta-cholestanoyl-CoA

## Compounds
* ATP (C00002, C10H16N5O13P3)
* CoA (C00010, C21H36N7O16P3S)
* Diphosphate (C00013, H4P2O7)
* AMP (C00020, C10H14N5O7P)
* 3alpha,7alpha-Dihydroxy-5beta-cholestanate (C04554, C27H46O4)
* 3alpha,7alpha-Dihydroxy-5beta-cholestanoyl-CoA (C04644, C48H80N7O19P3S)

## Substrate-product pairs
* CoA / 3alpha,7alpha-Dihydroxy-5beta-cholestanoyl-CoA (RC00004)
* 3alpha,7alpha-Dihydroxy-5beta-cholestanate / 3alpha,7alpha-Dihydroxy-5beta-cholestanoyl-CoA (RC00137)

## Enzymes
* 3alpha,7alpha-dihydroxy-5beta-cholestanate---CoA ligase (EC 6.2.1.28)
* cholate---CoA ligase (EC 6.2.1.7)

## Orthologs
* solute carrier family 27 (fatty acid transporter), member 5 (SLC27A5, FATP5, K08748): human SLC27A5

## Cross-references
* RHEA: 21779
